Candidate Homo sapiens genes, from OCR of the figure and alias matching: SHE, FAS, FADD, UCA1, MAFG-AS1, DNMT3B, H19, CDK2, MCL1, BID, ZNRF2, BAX, TTN-AS1, LINC00626, APAF1, UPF1, XIAP, PTEN, MTOR, GAS5

Caption: lncRNA-mediated regulation of tamoxifen resistance via autophagy and apoptosis pathways. This figure illustrates the mechanisms by which lncRNAs can cause tamoxifen resistance in breast cancer by regulating autophagy and apoptosis. In the autophagy pathway, the lncRNAs, H19 and ROR appear to function by regulating Beclin1 expression or autophagosome-lysosome fusion, both of which alter the cellular drug response. In the apoptosis pathway, lncRNAs such as UCA1, MAFG-AS1, TTN-AS1, LINC00626, and GAS5 can modulate important signaling pathways, such as PI3K/AKT, ER stress response, mitochondrial outer membrane permeabilization (MOMP) or caspase activity. Together, these lncRNAs interfere with both intrinsic and extrinsic apoptotic stimuli and drive tamoxifen resistance. Illustration created with BioRender
Paper: Non-coding RNA-mediated mechanisms underlying tamoxifen resistance in breast cancer. Mohammed Khaleel Jameel, et al. Discov Oncol. 2026 Dec;17(NA). PMC13199521, F3
Pathway figure: lncRNA-mediated regulation of tamoxifen resistance via autophagy and apoptosis pathways
